LY6D: pathway-derived functional interactions
Reactome functional interaction network. Organism: Homo sapiens.

- LY6D is acted on by [catalysis] GPLD1.
- LY6D is acted on by [expression control] SPI1.